rimsulfuron
Oryctolagus cuniculus, Comparative Toxicogenomics Database, MeSH C447879

Interactions in context:
- rimsulfuron inhibits the reaction [ABCG2 protein results in increased secretion of bisbenzimide ethoxide trihydrochloride] (PMID 27288731)
